The possible mechanism leading to Tourette syndrome (TS) associated with the immune response/inflammation
Neuroinflammation and pathways that contribute to tourette syndrome. Xinnan Wu, et al. Ital J Pediatr. 2025;51(NA). PMC11871796, F2

Summary of the possible mechanism leading to Tourette syndrome (TS) associated with the immune response/inflammation. Bacterial infection leads to over-activation of the peripheral immune response, producing a large number of inflammatory cytokines, which diffuse into the brain across the BBB and lead to neuroinflammation. Virus or allergens cloud also mediate the release of inflammatory cytokines. Excessive inflammatory cytokines can also lead to microglia M1 hyperpolarization via the JAK2/STAT3 and NF-κB pathways, which may impair striatal dopaminergic neurons, causing over-release of dopamine (DA), resulting in tics. Anti-neuronal antibodies also play an important role in the pathogenesis of TS mediated by infection. Anti-neuronal antibodies produced after bacterial infection, particularly streptococcus infection, interact with neuronal surface antigens, which activate microglia via the CAMK II pathway, leading to impaired dopaminergic neurons, ultimately, leading to tic syndrome

Candidate Homo sapiens genes, from OCR of the figure and alias matching: STAT3, TNF, IL6
